One subsystem of Curated model of A. baumannii AB0057 (BioModels MODEL2406250011), a genome-scale metabolic model of Acinetobacter baumannii AB0057: 3 reactions and 5 genes.

reaction | equation | compartment | EC | gene rule | PMID
Cytochrome Cbb3 oxidase (Ubiquinol) | 4 proton [cytoplasm] + 0.5 O2 [cytoplasm] + Ubiquinol-8 [cytoplasm] => Water [cytoplasm] + 4 proton [extracellular] + Ubiquinone-8 [cytoplasm] | several | 1.10.3.10 | 480119.5.peg.2418 and 480119.5.peg.2419 and 480119.5.peg.2420 and 480119.5.peg.2421 | -
Cytochrome oxidase, proton pump (Menaquinol) | 4 proton [cytoplasm] + Menaquinol 8 [cytoplasm] + 0.5 O2 [cytoplasm] => Water [cytoplasm] + 4 proton [extracellular] + Menaquinone 8 [cytoplasm] | several | 1.10.3.12 | 480119.5.peg.2418 and 480119.5.peg.2419 and 480119.5.peg.2420 and 480119.5.peg.2421 | -
Inorganic diphosphatase | Water + Diphosphate => proton + 2 hydrogenphosphate | cytoplasm | 3.6.1.1 | g.1744.peg.1987 | -

Subsystem: Oxidative phosphorylation